hydrogen production III

Source: MetaCyc pathway diagram

Processes:
1. 2 a reduced ferredoxin [iron-sulfur] cluster + 2 H+ => 2 an oxidized ferredoxin [iron-sulfur] cluster + H2
   catalysed by: Mbh hydrogenase (MbhB, MbhF, MbhD, MbhJ, MbhH, MbhK, MbhC, Mbh A, MbhG, MbhE, MbhM, MbhI, MbhL, MbhN); ech hydrogenase (EchC, EchB, EchE, EchD, EchA, EchF); ech hydrogenase (EchD, EchB, EchF, EchA, EchE, EchC)

Identifier: PWY-6759
